Curated chemical-gene interactions, Comparative Toxicogenomics Database
Organism: Homo sapiens

The compound results in decreased expression of protein:
- CD40, CD83, LILRA2 (PMID 28463086)

The compound results in increased expression of protein:
- LILRB4A (PMID 28463086)

The compound binds to protein modified form:
- VDR (PMID 20947021)

Interactions in context:
- [the compound results in decreased susceptibility to Particulate Matter] which results in decreased expression of ABCB1 mRNA (PMID 28463086)
- the compound inhibits the reaction [Particulate Matter results in increased expression of CCR7 protein] (PMID 28463086)
- the compound inhibits the reaction [Particulate Matter results in increased expression of CD83 protein] (PMID 28463086)
- [the compound co-treated with Dexamethasone] results in increased expression of LILRB4A protein (PMID 28463086)
- Particulate Matter inhibits the reaction [[the compound co-treated with Dexamethasone] results in increased expression of LILRB4A protein] (PMID 28463086)
- the compound promotes the reaction [[VDR protein binds to RXRA protein] which binds to MED1 protein modified form] (PMID 20947021)
- the compound promotes the reaction [[VDR protein binds to RXRA protein] which binds to NCOA1 protein modified form] (PMID 20947021)
- the compound promotes the reaction [[VDR protein binds to RXRA protein] which binds to NCOA2 protein modified form] (PMID 20947021)
- the compound promotes the reaction [[VDR protein binds to RXRA protein] which binds to NCOA3 protein modified form] (PMID 20947021)
- the compound promotes the reaction [[VDR protein binds to RXRA protein] which binds to NR0B1 protein modified form] (PMID 20947021)
- the compound promotes the reaction [[VDR protein binds to RXRA protein] which binds to NR0B2 protein modified form] (PMID 20947021)
- the compound promotes the reaction [[VDR protein binds to RXRA protein] which binds to NRIP1 protein modified form] (PMID 20947021)
- the compound promotes the reaction [[VDR protein binds to RXRA protein] which binds to PPARGC1A protein modified form] (PMID 20947021)
- the compound promotes the reaction [[VDR protein binds to RXRA protein] which binds to PPARGC1B protein modified form] (PMID 20947021)
- [the compound results in decreased susceptibility to Particulate Matter] which results in increased expression of RORC mRNA (PMID 28463086)
- the compound binds to [VDR protein binds to RXRA protein] (PMID 20947021)

Effects on cell and tissue processes:
- the compound inhibits the reaction [Particulate Matter results in increased positive regulation of myeloid dendritic cell activation], in Dendritic Cells (PMID 28463086)
- the compound inhibits the reaction [[Particulate Matter results in increased positive regulation of myeloid dendritic cell activation] which results in increased positive regulation of T cell proliferation], in CD4-Positive T-Lymphocytes (PMID 28463086)
- the compound inhibits the reaction [[Particulate Matter results in increased positive regulation of myeloid dendritic cell activation] which results in increased T-helper 17 cell lineage commitment], in CD4-Positive T-Lymphocytes (PMID 28463086)
- the compound inhibits the reaction [[[Particulate Matter results in increased positive regulation of myeloid dendritic cell activation] which results in increased T-helper 17 cell lineage commitment] which results in increased expression of and results in increased secretion of IFNG protein], in CD4-Positive T-Lymphocytes (PMID 28463086)
- the compound inhibits the reaction [[[Particulate Matter results in increased positive regulation of myeloid dendritic cell activation] which results in increased T-helper 17 cell lineage commitment] which results in increased expression of and results in increased secretion of IL12B protein], in CD4-Positive T-Lymphocytes (PMID 28463086)
- the compound inhibits the reaction [[[Particulate Matter results in increased positive regulation of myeloid dendritic cell activation] which results in increased T-helper 17 cell lineage commitment] which results in increased expression of and results in increased secretion of IL17A protein], in CD4-Positive T-Lymphocytes (PMID 28463086)
- the compound inhibits the reaction [[[Particulate Matter results in increased positive regulation of myeloid dendritic cell activation] which results in increased T-helper 17 cell lineage commitment] which results in increased expression of and results in increased secretion of IL17F protein], in CD4-Positive T-Lymphocytes (PMID 28463086)
- the compound inhibits the reaction [[[Particulate Matter results in increased positive regulation of myeloid dendritic cell activation] which results in increased T-helper 17 cell lineage commitment] which results in increased expression of CSF2 protein], in CD4-Positive T-Lymphocytes (PMID 28463086)
- the compound inhibits the reaction [[[Particulate Matter results in increased positive regulation of myeloid dendritic cell activation] which results in increased T-helper 17 cell lineage commitment] which results in increased expression of GZMB protein], in CD4-Positive T-Lymphocytes (PMID 28463086)
- the compound inhibits the reaction [[[Particulate Matter results in increased positive regulation of myeloid dendritic cell activation] which results in increased T-helper 17 cell lineage commitment] which results in increased expression of IL22 protein], in CD4-Positive T-Lymphocytes (PMID 28463086)
- the compound inhibits the reaction [[[Particulate Matter results in increased positive regulation of myeloid dendritic cell activation] which results in increased T-helper 17 cell lineage commitment] which results in increased expression of IRF4 mRNA], in CD4-Positive T-Lymphocytes (PMID 28463086)
- the compound inhibits the reaction [[[Particulate Matter results in increased positive regulation of myeloid dendritic cell activation] which results in increased T-helper 17 cell lineage commitment] which results in increased expression of KLRB1 protein], in CD4-Positive T-Lymphocytes (PMID 28463086)
- the compound inhibits the reaction [[[Particulate Matter results in increased positive regulation of myeloid dendritic cell activation] which results in increased T-helper 17 cell lineage commitment] which results in increased expression of STAT3 mRNA], in CD4-Positive T-Lymphocytes (PMID 28463086)

Compound: dihydroxy-vitamin D3 (MeSH C118756)
